# U2AF1/U2AF2
Type: complex
Organism: Homo sapiens
Identifier: SIGNOR-C78
Members: U2AF2, U2AF1

Curated causal relations that act on it:
- SRP54 (Signal recognition particle subunit SRP54) up-regulates the activity of U2AF1/U2AF2 (complex) by binding.
  Evidence (PMID 8816452; in vitro): We have now demonstrated that p54 interacts not only with SC35 and ASF/SF2 but also with U2AF. Pairwise interactions between p54 and other RS domain-containing spliceosomal proteins in comparison with SC35 and ASF/SF2 as detected by the yeast two-hybrid interaction assay. . It is conceivable that p54 can mediate 59 and 39 splice site interaction by interacting directly with U2AF65 associated with the 39 splice site and at the same time interact with other SR proteins, such as ASF/SF2 and SC35, which in turn interact with U1-70K. In this scenario, p54 is different from SC35 or ASF/SF2 in that it cannot directly interact with the 59 component (U1-70K) but can interact with the protein associated with the 39 splice site (U2AF65).
- U2AF1 (Splicing factor U2AF 35 kDa subunit) is a component of U2AF1/U2AF2 (complex).
  Evidence (PMID 8647433; Homo sapiens): The splicing factor u2af (u2 snrnp auxiliary factor) is a heterodimer with subunits of 65 and 35 kd (u2af65 and u2af35).
- U2AF2 (Splicing factor U2AF 65 kDa subunit) is a component of U2AF1/U2AF2 (complex).
  Evidence (PMID 8647433; Homo sapiens): The splicing factor u2af (u2 snrnp auxiliary factor) is a heterodimer with subunits of 65 and 35 kd (u2af65 and u2af35).